YNCP0009W (SGD:S000006588)
GO-CAM causal activity model. Organism: Saccharomyces cerevisiae S288C.

Annotated activities:
- YNCP0009W acts in translational elongation [curator inference: PMID 9023104]
- YNCP0009W acts in regulation of translation in response to stress [direct assay: PMID 27609601]
- YNCP0009W has ribosome binding [direct assay: PMID 27609601]
- YNCP0009W has translation repressor activity [direct assay: PMID 27609601]
- YNCP0009W has triplet codon-amino acid adaptor activity [match to sequence model: PMID 9023104]
Other statements:
- YNCP0009W (located in cytosol) [curator inference: PMID 9023104]